MIBiG BGC0001486: 3-thiaglutamate

Organism: Pseudomonas syringae pv. maculicola str. ES4326 (NCBI taxon 629265)
Biosynthetic class: ribosomal, RiPP
Locus: AEAK01000424.1, positions 11297-22510
Annotation: completeness unknown, quality questionable.

Compounds
3-thiaglutamate

Genes, in cluster order
PMA4326_22624 (EGH61603.1; 468 aa, + strand): pyridoxal-dependent decarboxylase. predicted role: biosynthetic, additional
PMA4326_22629 (EGH61604.1; 403 aa, + strand): major facilitator family transporter
PMA4326_22634 (EGH61605.1; 235 aa, + strand): Methyltransferase type 12
PMA4326_22639 (EGH61606.1; 305 aa, + strand): hypothetical protein
PMA4326_22644 (EGH61607.1; 380 aa, + strand): peptidase M50. predicted role: biosynthetic, additional; domains Thiaglutamate_G_RRE
PMA4326_22649 (EGH61608.1; 50 aa, + strand): hypothetical protein
PMA4326_22654 (EGH61609.1; 304 aa, + strand): hypothetical protein. predicted role: biosynthetic; domains DUF692
PMA4326_22659 (EGH61610.1; 269 aa, + strand): hypothetical protein. predicted role: biosynthetic, additional; domains Thiaglutamate_I_RRE
PMA4326_22664 (EGH61611.1; 815 aa, + strand): Lantibiotic dehydratase domain protein. predicted role: biosynthetic, additional; domains Lant_dehydr_N, Thiaglutamate_B_RRE
PMA4326_22669 (EGH61612.1; 421 aa, + strand): hypothetical protein. predicted role: transport

References: doi:10.1101/338681, PMID 31320540